Alanine and Aspartate Metabolism in Escherichia coli BL21(DE3)
Subsystem of iB21_1397, a genome-scale metabolic model of Escherichia coli BL21(DE3). It holds 10 reactions and 13 genes.

reaction | equation | compartment | EC | gene rule | PMID
Alanine racemase | L-Alanine <-> D-Alanine | cytosol | 5.1.1.1 | dadX [B21_01175] or alr [B21_03885] | -
D-Amino acid dehydrogenase | D-Alanine + FAD + H2O -> FADH2 + Ammonium + Pyruvate | cytosol | 1.4.99.1 | dadA [B21_01174] | -
L-alanine transaminase | 2-Oxoglutarate + L-Alanine <-> L-Glutamate + Pyruvate | cytosol | 2.6.1.2 | yfbQ [B21_02175] or yfdZ [B21_02250] | -
Aspartate transaminase | 2-Oxoglutarate + L-Aspartate <-> L-Glutamate + Oxaloacetate | cytosol | 2.6.1.1 | aspC [B21_00939] | -
L-asparaginase | L-Asparagine + H2O -> L-Aspartate + Ammonium | periplasm | 3.5.1.38, 3.5.5.4, 3.5.1.1 | ansB [B21_02750] | -
Valine-pyruvate aminotransferase | 3-Methyl-2-oxobutanoate + L-Alanine -> Pyruvate + L-Valine | cytosol | 2.6.1.66 | avtA [B21_03375] | -
L-aspartase | L-Aspartate -> Fumarate + Ammonium | cytosol | 4.3.1.1 | aspA [B21_03971] | -
L-asparaginase | L-Asparagine + H2O -> L-Aspartate + Ammonium | cytosol | 3.5.1.38, 3.5.5.4, 3.5.1.1 | ansA [B21_01724] or iaaA [B21_00812] | -
Asparagine synthase (glutamine-hydrolysing) | L-Aspartate + ATP + L-Glutamine + H2O -> AMP + L-Asparagine + L-Glutamate + H+ + Diphosphate | cytosol | 6.3.5.4 | asnB [B21_00622] | -
Asparagine synthetase | L-Aspartate + ATP + Ammonium -> AMP + L-Asparagine + H+ + Diphosphate | cytosol | 6.3.1.1, 6.3.5.4 | asnA [B21_03572] | -